Pathway figure: Therapeutic Potential of MRGPRX2 Inhibitors on Mast Cells
Paper: Therapeutic Potential of MRGPRX2 Inhibitors on Mast Cells. Hiroyuki Ogasawara, et al. Cells. 2021 Nov;10(11):2906. PMC8616451, F1
Automatic matches of the figure's words to Homo sapiens gene names (unchecked): MRGPRX2, IL33, MYD88

Caption: Scheme of the signal pathway after MGPRX2 activation. MRGPRX2 ligands activate Gi protein, which induces a cAMP decrease, Ca2+ mobilization, and also activates MAPKs, PI3K, and NF-κB pathways, which lead to degranulation, induction of transcription, and production of prostaglandins. Balanced MRGPRX2 ligands not only activate Gi protein but also recruit β-arrestin to induce internalization, while biased MRGPRX2 ligands cannot recruit β-arrestin. Additionally, IL-33 enhances MRGPRX2 signaling by activating MAPKs and NF-κB.
